RNASE11 (Homo sapiens): relations recorded in Comparative Toxicogenomics Database
Gene-to-gene relations here were derived automatically, often by joining two papers through a shared chemical. They need not mean that one gene acts on the other.

RNASE11 is affected by CGP 52608 [PMID 28238834]; aflatoxin B1 [PMID 27153756]; benzo[a]pyrene [PMID 22316170]; bisphenol A [PMID 31601247]; fulvestrant [PMID 31601247].
RNASE11 is in a complex with RORA.